3-Oxopalmitoyl-CoA (cpd03114) in ModelSEED biochemistry

formula C37H60N7O18P3S, charge -4, mass 1016.0; SMILES CCCCCCCCCCCCCC(=O)CC(=O)SCCNC(=O)CCNC(=O)[C@H](O)C(C)(C)COP(=O)([O-])OP(=O)([O-])OC[C@H]1O[C@@H](n2cnc3c(N)ncnc32)[C@H](O)[C@@H]1OP(=O)([O-])[O-]; InChIKey NQMPLXPCRJOSHL-BBECNAHFSA-J

Synonyms: 3'-phosphonatoadenosine 5'-{3-[(3R)-3-hydroxy-2,2-dimethyl-4-oxo-4-{[3-oxo-3-({2-[(3-oxohexadecanoyl)sulfanyl]ethyl}amino)propyl]amino}butyl] diphosphate}; 3-Ketopalmitoyl-CoA; 3-Oxohexadecanoyl-CoA; 3-keto-palmitoyl-CoA; 3-ketopalmitoyl-CoA; 3-oxo-palmitoyl-CoA; 3-oxohexadecanoyl-CoA

KEGG C05259; MetaCyc 3-OXOPALMITOYL-COA; ChEBI 57349; BiGG 3ohdcoa

Formed in:
- Acetyl-CoA + Myristoyl-CoA <=> CoA + 3-Oxopalmitoyl-CoA (rxn02804, EC 2.3.1.155, 2.3.1.16)
- NAD + (S)-3-Hydroxyhexadecanoyl-CoA <=> NADH + H+ + 3-Oxopalmitoyl-CoA (rxn03239, EC 1.1.1.211, 1.1.1.35)
- H+ + Malonyl-CoA + Myristoyl-CoA <=> CoA + CO2 + 3-Oxopalmitoyl-CoA (rxn25736, EC 2.3.1.-)
- 3-Oxopalmitoyl-CoA [inside] <=> 3-Oxopalmitoyl-CoA [outside] (rxn31574)
- NAD + (3R)-3-hydroxyhexadecanoyl-CoA <=> NADH + H+ + 3-Oxopalmitoyl-CoA (rxn51131)
Consumed in:
- NADPH + H+ + 3-Oxopalmitoyl-CoA <=> NADP + (3R)-3-hydroxyhexadecanoyl-CoA (rxn50947)